Reaction: L-threonine = L-Threonine_biomass
Not balanced or not checked.

The same reaction in each source database:
- ModelSEED: L-Threonine = L-Threonine_biomass

Names: R_Bc12

Source identifiers: ModelSEED rxn34279
MetaNetX MNXR180611
